Complement component 3c
KEGG compound C22537
Also called: C3c

[Properties]
Sequence: (A-1 chain) SNLDEDIIAE ENIVSRSEFP ESWLWNVEDL KEPPKNGIST KLMNIFLKDS ITTWEILAVS MSDKKGICVA DPFEVTVMQD FFIDLRLPYS VVRNEQVEIR AVLYNYRQNQ ELKVRVELLH NPAFCSLATT KRRHQQTVTI PPKSSLSVPY VIVPLKTGLQ EVEVKAAVYH HFISDGVRKS LKVVPEGIRM NKTVAVRTLD PERLGR (A-2 chain) SEETKENEGF TVTAEGKGQG TLSVVTMYHA KAKDQLTCNK FDLKVTIKPA PETEKRPQDA KNTMILEICT RYRGDQDATM SILDISMMTG FAPDTDDLKQ LANGVDRYIS KYELDKAFSD RNTLIIYLDK VSHSEDDCLA FKVHQYFNVE LIQPGAVKVY AYYNLEESCT RFYHPEKEDG KLNKLCRDEL CRCAEENCFI QKSDDKVTLE ERLDKACEPG VDYVYKTRLV KVQLSNDFDE YIMAIEQTIK SGSDEVQVGQ QRTFISPIKC REALKLEEKK HYLMWGLSSD FWGEKPNLSY IIGKDTWVEH WPEEDECQDE ENQKQCQDLG AFTESMVVFG CPN (B chain) SPMYSIITPN ILRLESEETM VLEAHDAQGD VPVTVTVHDF PGKKLVLSSE KTVLTPATNH MGNVTFTIPA NREFKSEKGR NKFVTVQATF GTQVVEKVVL VSLQSGYLFI QTDKTIYTPG STVLYRIFTV NHKLLPVGRT VMVNIENPEG IPVKQDSLSS QNQLGVLPLS WDIPELVNMG QWKIRAYYEN SPQQVFSTEF EVKEYVLPSF EVIVEPTEKF YYIYNEKGLE VTITARFLYG KKVEGTAFVI FGIQDGEQRI SLPESLKRIP IEDGSGEVVL SRKVLLDGVQ NPRAEDLVGK SLYVSATVIL HSGSDMVQAE RSGIPIVTSP YQIHFTKTPK YFKPGMPFDL MVFVTNPDGS PAYRVPVAVQ GEDTVQSLTQ GDGVAKLSIN THPSQKPLSI TVRTKKQELS EAEQATRTMQ ALPYSTVGNS NNYLHLSVLR TELRPGETLN VNFLLRMDRA HEAKIRYYTY LIMNKGRLLK AGRQVREPGQ DLVVLPLSIT TDFIPSFRLV AYYTLIGASG QREVVADSVW VDVKDSCVGS LVVKSGQSED RQPVPGQQMT LKIEGDHGAR VVLVAVDKGV FVLNKKNKLT QSKIWDVVEK ADIGCTPGSG KDYAGVFSDA GLTFTSSSGQ QTAQRAELQC PQPAA (Disulfide bridge: A-1 125-A-2 193; A-1 68-B537)
Type: Peptide
Organism: Homo sapiens

[Pathways]
Complement and coagulation cascades (map04610)

[Cross-references]
PubChem: 497619896
